Automatic matches of the figure's words to Homo sapiens gene names (unchecked): SHH, SMO, FHL2, PLK1, CASP1, CASP2, CASP8, CASP9, CASP14, CASP12, CASP3, CASP4, CASP5, CASP6, CASP7, CASP10, ACTA1, ACTA2, ACTG1, ACTB, ACTC1, ACTG2

Caption: GLI-independent, non-canonical activation of the SHH pathway. (A) Type 1: SMO-independent mechanism (left panel, in the absence of the SHH ligand; right panel, SHH is bound to PTCH1). (B) Type 2: SMO downstream effectors that do not require GLIs; in the presence of SHH only (with the exception of SMO-TIAM1 activity, red arrows). Activated proteins are surrounded by red borders, degraded proteins are partially transparent and thick brown arrows point at activated mechanisms (in cropped rectangles). See main text for details. Adapted from a previous study (). SHH, Sonic Hedgehog; GLI, GLI family zinc finger; SMO, smoothened, frizzled class receptor; PTCH1, patched 1; TIAM1, TIAM Rac1 associated GEF 1.
Paper: Sonic Hedgehog signaling pathway in gynecological and genitourinary cancer (Review). Anna Kotulak-Chrząszcz, et al. Int J Mol Med. 2021 Jun;47(6):106. PMC8057295, Figure 3
Pathway figure: GLI-independent, non-canonical activation of the SHH pathway
